# 3-O-alpha-D-mannopyranosyl-alpha-D-mannopyranose xylosylphosphotransferase
KEGG ortholog K18706
Symbol: XPT1
EC: 2.7.8.32

[Functional classification]
KEGG Orthology (KO) > Brite Hierarchies > Protein families: metabolism > Glycosyltransferases
Enzymes > 2. Transferases > 2.7  Transferring phosphorus-containing groups > 2.7.8  Transferases for other substituted phosphate groups > 2.7.8.32  3-O-alpha-D-mannopyranosyl-alpha-D-mannopyranose xylosylphosphotransferase
Glycosyltransferases > Glycan extension > O-Glycan

[References]
Reilly MC et al. A novel xylosylphosphotransferase activity discovered in Cryptococcus neoformans. J Biol Chem 284:36118-27 (2009) doi:10.1074/jbc.M109.056226
